Ammonium Nitrate (cpd30691) in ModelSEED biochemistry

MetaCyc CPD-22959

Formed in:
- Ammonium Nitrate [inside] <=> Ammonium Nitrate [outside] (rxn39177)